MNXR139502: hydrazine:ferricytochrome c oxidoreductase

Reaction: 4 H(+) (MNXM1) + N2 (MNXM51036) + 4 Ferrocytochrome c (MNXM731957) = hydrazine (MNXM728383) + 4 Ferricytochrome c (MNXM731952)
Mass and charge balanced.
Compounds:
- H(+) (MNXM1; mnx:PROTON), H, charge 1, SMILES [H+]
- N2 (MNXM51036; chebi:17997), N2, charge 0, SMILES N#N
- Ferrocytochrome c (MNXM731957; keggC:C00126), C42H44FeN8O8S2*4, charge 0, SMILES [*]NC(=O)[C@H](CSC(C)C1=C(C)/C2=C/C3=C(C(C)SC[C@H](NC([*])=O)C(=O)N[*])C(C)=C4/C=C5\N=C(/C=C6C(/CCC(=O)O)=C(C)/C(=C/C1=N2)N/6[Fe]N43)C(CCC(=O)O)=C5C)NC([*])=O
- hydrazine (MNXM728383; chebi:15571), H4N2, charge 0, SMILES [H]N([H])N([H])[H]
- Ferricytochrome c (MNXM731952; keggC:C00125), C42H44FeN8O8S2*4, charge 1, SMILES [*]NC(=O)[C@H](CSC(C)C1=C(C)/C2=C/C3=C(C(C)SC[C@H](NC([*])=O)C(=O)N[*])C(C)=C4/C=C5\N=C(/C=C6C(/CCC(=O)O)=C(C)/C(=C/C1=N2)N/6[Fe+]N43)C(CCC(=O)O)=C5C)NC([*])=O
EC numbers: 1.7.2.8 (hydrazine dehydrogenase)

The same reaction in each source database:
- KEGG R07174 (hydrazine:ferricytochrome c oxidoreductase): Hydrazine + 4 Ferricytochrome c <=> Nitrogen + 4 Ferrocytochrome c
